Metabolic Messengers: Adiponectin
Metabolic Messengers: Adiponectin. Leon G. Straub, et al. Nat Metab. ;1(3):334-339. PMC7357716, F3

Adiponectin binds to the AdipoR, and its binding may be enhanced by T-cadherin. AdipoR signaling targets the cellular metabolic pathways through regulation of mitochondrial biogenesis, lipogenesis and fatty acid oxidation. AdipoR signaling (green) interfaces with insulin receptor signaling (InsR) (orange), which is mediated by sphingosine-1-phosphate receptor (S1PR) and ceramide. High ceramide levels suppress insulin signaling mainly through the inactivation of serine/threonine protein phosphatase 2A (PP2A). By hydrolyzing Ceramide (Cer) to Sphingosine (Sph), AdipoR reduces Cer levels that de-repress PKB via PKCζ. De-repressed PKB inhibits FOXO and thereby downregulates gluconeogenic gene expression. Sph can be phosphorylated to sphingosine-1-phosphate (S1P) that activates S1PR which can induce the downstream mediators of InsR signaling Mapk1 and PKB. S1PR also initiates a PLC mediated IP3 downstream signal that triggers Calcium (Ca2+) resulting in activation of AMPK by CAMKK. AMPK spreads the signal across many downstream factors e.g. SirT1, Srebp1 and ACC. AdipoR induces PPARs through a yet to be elucidated pathway. The localization of glucose transporter to the plasma membrane can be impacted by Rab5, AMPK and PKB. The scaffold protein APPL1 binds important signaling mediators and thereby contributes to the crosstalk of AdipoR and InsR as well. ADIPOR also regulates the expression of Cox2 that produces prostaglandin E2 (PGE2).

Candidate Homo sapiens genes, from OCR of the figure and alias matching: CDH13, INSR, NOS3, MAPK1, PDK1, MT-CO2, CA1, SIRT1
